anthocyanidin acylglucoside and acylsambubioside biosynthesis (part 2 of 2)

Organisms with evidence: Arabidopsis thaliana, Matthiola incana
Source: PlantCyc 17.0

Reactions in order (part 2 of 2):
7. (E)-4-coumaroyl-CoA + cyanidin-3-O-β-D-glucoside => cyanidin 3-(p-coumaroyl)-glucoside + coenzyme A (EC 2.3.1.215; RXN-8204)
   enzyme: cyanidin 3-O-glucoside-p-coumaroyltransferase [Arabidopsis thaliana], encoded by At1g03495; inhibited by sinapoyl-CoA; evidence: PMID 17425720. Note: Employing a functional genomics approach which focuses on BAHD genes coinciding with high anthocyanin accumulation under stress conditions (low phosphate, high sucrose) two genes encoding for aromatic anthocyanin acyltransferases have been identified in the genome of Arabidopsis thaliana. The genes were heterologously expressed in E. coli and biochemically characterized. It was shown in vitro that the gene At1g03495 (At3AT2) encoded an aromatic anthocyanin acyltransferase that could use 4-coumaryl-CoA as acyl donor and a variety of anthocyanidin 3-O-glycoside as substrates, e.g. cyanidin-3-O-β-D-glucoside to specifically transfer the acyl group to the 6"-position of the 3-O-glucoside to form the corresponding acylated anthocyanidins i.e. cyanidin 3-O-p-coumaroylglucoside. However, anthocyanidin 3,5-diglucoside were not a good acyl acceptor of 3AT2 indicating that the 5-O-glucosylation occurs after the coumarylation of the anthocyanide glycosides. The molecular function as an aromatic anthocyanidin acyltransferase was confirmed in vivo in transformed tobacco plants unable to produce aromatic acylated anthocyanidins where the expressed Arabidopsis 3AT2 formed cyanidin 3-O-p-coumaroylglucoside. 3AT2 was highly expressed in leaves.
   enzyme: cyanidin 3-O-glucoside-p-coumaroyltransferase [Arabidopsis thaliana], encoded by At1g03940; inhibited by sinapoyl-CoA; evidence: PMID 17425720. Note: Employing a functional genomics approach which focuses on BAHD genes coinciding with high anthocyanin accumulation under stress conditions (low phosphate, high sucrose) two genes encoding for aromatic anthocyanin acyltransferases have been identified in the genome of Arabidopsis thaliana. The genes were heterologously expressed in E. coli and biochemically characterized. It was shown in vitro that the gene At1g03940 (At3AT1) encoded an aromatic anthocyanin acyltransferase that could use 4-coumaryl-CoA as acyl donor and a variety of anthocyanidin 3-O-glycoside as substrates, e.g. cyanidin-3-O-β-D-glucoside to specifically transfer the acyl group to the 6"-position of the 3-O-glucoside to form the corresponding acylated anthocyanidins i.e. cyanidin 3-O-p-coumaroylglucoside. However, anthocyanidin 3,5-diglucoside were not a good acyl acceptor of 3AT1 indicating that the 5-O-glucosylation occurs after the coumarylation of the anthocyanide glycosides. The molecular function as an aromatic anthocyanidin acyltransferase was confirmed in vivo in transformed tobacco plants unable to produce aromatic acylated anthocyanidins where the expressed Arabidopsis 3AT1 formed cyanidin 3-O-p-coumaroylglucoside. 3AT1 was highly expressed in flowers, leaves and roots.
   enzyme: anthocyanin 3-aromatic acyltransferase [Perilla frutescens], encoded by PfAT208; inhibited by Al3+, p-chloromercuribenzoate, diethylpyrocarbonate, N-ethylmaleimide, Zn2+; evidence: PMID 10845463. Note: Anthocyanidin 3-O-glucoside 6''-O-acyltransferase (3AT) has been partially purified and characterized from the red leaves of Perilla frutescens, which accumulate malonylshisonin. A part of the AT208 gene was amplified from Perilla frutescens cDNA library using degenerate primers based on conserved amino acid sequences in anthocyanin aromatic acyltransferases, and used to identify a cDNA clone. The cDNA was recombinantly expressed in Escherichia coli and purified. The recombinant enzyme catalyzed the 3-acylation of both anthocyanidin 3- glucosides and anthocyanidin 3,5-diglucosides using trans-caffeoyl-CoA and 4-coumaroyl-CoA as acyl donors. The purified enzyme from Perilla frutescens leaves prefers the monoglucosylated anthocyanins over the diglucosylated anthocyanins with only little regard to the number of hydroxyl groups on the B-ring. The enzyme was significantly inhibited after applying diethylpyrocarbonate and N-ethylmaleimide to the incubation, indicating that histidine and cysteine residues are important for the activity.
   enzyme: cyanidin 3-O-glucoside 6''-O-p-coumaroyltransferase [Matthiola incana], gene not recorded (protein anthocyanidin glucoside 6''-O-acyltransferase); inhibited by zinc sulfate, p-chloromercuribenzoate, iron(II) sulfate, zinc dichloride, copper sulfate, calcium chloride. Note: The enzymatic activity of an anthocyanidin 3-O-glucoside and 3-O-sambubioside 6''-O-acyltransferase was detected in petals of Matthiola incana in genetic lines possessing the wildtype allele u+. The protein was extracted from petals of Matthiola incana (genetic line 06) and subjected to biochemical assays. It could be shown that the anthocyanidin 3-O-glucoside/3-O-sambubioside 6''-O-acyltransferase catalyzed the transfer of either 4-coumarate or trans-caffeate from the corresponding acyl-CoA donors to the 6''-position of the 3-O-glucose moiety of either pelargonidin-3-O-β-D-glucoside or cyanidin-3-O-β-D-glucoside, forming pelargonidin 3-O-β-D-p-coumaroylglucoside, pelargonidin 3-O-β-D-caffeoylglucoside and cyanidin 3-O-β-D-p-coumaroylglucoside and cyanidin 3-O-β-D-caffeoylglucoside, respectively. In addition and with comparable efficiency anthocyanidin 3-O-sambubioside, i.e. pelargonidin 3-O-β-D-sambubioside and cyanidin 3-O-β-D-sambubioside were accepted as substrates yielding pelargonidin 3-O-β-D-(p-coumaroyl)-sambubioside, pelargonidin 3-O-β-D-(caffeoyl)-sambubioside and cyanidin 3-O-β-D-(p-coumaroyl)-sambubioside and cyanidin 3-O-β-D-(caffeoyl)-sambubioside, respectively. In contrast, anthocyanidin 3,5-diglucoside or anthocyanidin 3-O-sambubioside 5-O-glucoside were not accepted as substrates. The molecular function of the anthocyanidin 3-O-glucoside and 3-O-sambubioside 6''-O-acyltransferase was supported by the observation that only genetic lines of Matthiola incana bearing the u+u+ wild type allele expressed acyltransferase activity and accumulated the corresponding acylated anthocyanidin 3-O-glucoside and - 3O-sambubioside in the flowers. The acyltransferase activity coincided with the accumulation pattern of the acylated anthocyanidine glucosides and reached its maximum between stage 4 (petals unrolled but not unfolded) and stage 5 (petals open).
8. cyanidin-3-O-β-D-glucoside + (E)-caffeoyl-CoA => cyanidin 3-O-β-D-caffeoylglucoside + coenzyme A (EC 2.3.1.215; RXN-16783)
   enzyme: cyanidin 3-O-glucoside 6''-O-caffeoyltransferase [Matthiola incana], gene not recorded (protein anthocyanidin glucoside 6''-O-acyltransferase); inhibited by zinc dichloride, calcium chloride, iron(II) sulfate, copper sulfate, zinc sulfate, p-chloromercuribenzoate. Note: The enzymatic activity of an anthocyanidin 3-O-glucoside and 3-O-sambubioside 6''-O-acyltransferase was detected in petals of Matthiola incana in genetic lines possessing the wildtype allele u+. The protein was extracted from petals of Matthiola incana (genetic line 06) and subjected to biochemical assays. It could be shown that the anthocyanidin 3-O-glucoside/3-O-sambubioside 6''-O-acyltransferase catalyzed the transfer of either 4-coumarate or trans-caffeate from the corresponding acyl-CoA donors to the 6''-position of the 3-O-glucose moiety of either pelargonidin-3-O-β-D-glucoside or cyanidin-3-O-β-D-glucoside, forming pelargonidin 3-O-β-D-p-coumaroylglucoside, pelargonidin 3-O-β-D-caffeoylglucoside and cyanidin 3-O-β-D-p-coumaroylglucoside and cyanidin 3-O-β-D-caffeoylglucoside, respectively. In addition and with comparable efficiency anthocyanidin 3-O-sambubioside, i.e. pelargonidin 3-O-β-D-sambubioside and cyanidin 3-O-β-D-sambubioside were accepted as substrates yielding pelargonidin 3-O-β-D-(p-coumaroyl)-sambubioside, pelargonidin 3-O-β-D-(caffeoyl)-sambubioside and cyanidin 3-O-β-D-(p-coumaroyl)-sambubioside and cyanidin 3-O-β-D-(caffeoyl)-sambubioside, respectively. In contrast, anthocyanidin 3,5-diglucoside or anthocyanidin 3-O-sambubioside 5-O-glucoside were not accepted as substrates. The molecular function of the anthocyanidin 3-O-glucoside and 3-O-sambubioside 6''-O-acyltransferase was supported by the observation that only genetic lines of Matthiola incana bearing the u+u+ wild type allele expressed acyltransferase activity and accumulated the corresponding acylated anthocyanidin 3-O-glucoside and - 3O-sambubioside in the flowers. The acyltransferase activity coincided with the accumulation pattern of the acylated anthocyanidine glucosides and reached its maximum between stage 4 (petals unrolled but not unfolded) and stage 5 (petals open).
9. (E)-4-coumaroyl-CoA + pelargonidin-3-O-β-D-glucoside => pelargonidin 3-O-β-D-(4-coumaroyl)glucoside + coenzyme A (EC 2.3.1; RXN-7998)
   enzyme: anthocyanin 3-aromatic acyltransferase [Perilla frutescens], encoded by PfAT208; inhibited by Zn2+, N-ethylmaleimide, diethylpyrocarbonate, p-chloromercuribenzoate, Al3+; evidence: PMID 10845463. Note: Anthocyanidin 3-O-glucoside 6''-O-acyltransferase (3AT) has been partially purified and characterized from the red leaves of Perilla frutescens, which accumulate malonylshisonin. A part of the AT208 gene was amplified from Perilla frutescens cDNA library using degenerate primers based on conserved amino acid sequences in anthocyanin aromatic acyltransferases, and used to identify a cDNA clone. The cDNA was recombinantly expressed in Escherichia coli and purified. The recombinant enzyme catalyzed the 3-acylation of both anthocyanidin 3- glucosides and anthocyanidin 3,5-diglucosides using trans-caffeoyl-CoA and 4-coumaroyl-CoA as acyl donors. The purified enzyme from Perilla frutescens leaves prefers the monoglucosylated anthocyanins over the diglucosylated anthocyanins with only little regard to the number of hydroxyl groups on the B-ring. The enzyme was significantly inhibited after applying diethylpyrocarbonate and N-ethylmaleimide to the incubation, indicating that histidine and cysteine residues are important for the activity.
   enzyme: pelargonidin 3-O-glucoside 6''-O-p-coumaroyltransferase [Matthiola incana], gene not recorded (protein anthocyanidin glucoside 6''-O-acyltransferase); inhibited by zinc dichloride, zinc sulfate, calcium chloride, copper sulfate, iron(II) sulfate, p-chloromercuribenzoate. Note: The enzymatic activity of an anthocyanidin 3-O-glucoside and 3-O-sambubioside 6''-O-acyltransferase was detected in petals of Matthiola incana in genetic lines possessing the wildtype allele u+. The protein was extracted from petals of Matthiola incana (genetic line 06) and subjected to biochemical assays. It could be shown that the anthocyanidin 3-O-glucoside/3-O-sambubioside 6''-O-acyltransferase catalyzed the transfer of either 4-coumarate or trans-caffeate from the corresponding acyl-CoA donors to the 6''-position of the 3-O-glucose moiety of either pelargonidin-3-O-β-D-glucoside or cyanidin-3-O-β-D-glucoside, forming pelargonidin 3-O-β-D-p-coumaroylglucoside, pelargonidin 3-O-β-D-caffeoylglucoside and cyanidin 3-O-β-D-p-coumaroylglucoside and cyanidin 3-O-β-D-caffeoylglucoside, respectively. In addition and with comparable efficiency anthocyanidin 3-O-sambubioside, i.e. pelargonidin 3-O-β-D-sambubioside and cyanidin 3-O-β-D-sambubioside were accepted as substrates yielding pelargonidin 3-O-β-D-(p-coumaroyl)-sambubioside, pelargonidin 3-O-β-D-(caffeoyl)-sambubioside and cyanidin 3-O-β-D-(p-coumaroyl)-sambubioside and cyanidin 3-O-β-D-(caffeoyl)-sambubioside, respectively. In contrast, anthocyanidin 3,5-diglucoside or anthocyanidin 3-O-sambubioside 5-O-glucoside were not accepted as substrates. The molecular function of the anthocyanidin 3-O-glucoside and 3-O-sambubioside 6''-O-acyltransferase was supported by the observation that only genetic lines of Matthiola incana bearing the u+u+ wild type allele expressed acyltransferase activity and accumulated the corresponding acylated anthocyanidin 3-O-glucoside and - 3O-sambubioside in the flowers. The acyltransferase activity coincided with the accumulation pattern of the acylated anthocyanidine glucosides and reached its maximum between stage 4 (petals unrolled but not unfolded) and stage 5 (petals open).
10. pelargonidin-3-O-β-D-glucoside + (E)-caffeoyl-CoA => pelargonidin 3-O-β-D-caffeoylglucoside + pelargonidin 3-O-β-D-caffeoylglucoside + coenzyme A (EC 2.3.1; RXN-7997)
   enzyme: anthocyanin 3-aromatic acyltransferase [Perilla frutescens], encoded by PfAT208; inhibited by Al3+, p-chloromercuribenzoate, diethylpyrocarbonate, N-ethylmaleimide, Zn2+; evidence: PMID 10845463. Note: Anthocyanidin 3-O-glucoside 6''-O-acyltransferase (3AT) has been partially purified and characterized from the red leaves of Perilla frutescens, which accumulate malonylshisonin. A part of the AT208 gene was amplified from Perilla frutescens cDNA library using degenerate primers based on conserved amino acid sequences in anthocyanin aromatic acyltransferases, and used to identify a cDNA clone. The cDNA was recombinantly expressed in Escherichia coli and purified. The recombinant enzyme catalyzed the 3-acylation of both anthocyanidin 3- glucosides and anthocyanidin 3,5-diglucosides using trans-caffeoyl-CoA and 4-coumaroyl-CoA as acyl donors. The purified enzyme from Perilla frutescens leaves prefers the monoglucosylated anthocyanins over the diglucosylated anthocyanins with only little regard to the number of hydroxyl groups on the B-ring. The enzyme was significantly inhibited after applying diethylpyrocarbonate and N-ethylmaleimide to the incubation, indicating that histidine and cysteine residues are important for the activity.
   enzyme: pelargonidin 3-O-glucoside 6''-O-caffeoyltransferase [Matthiola incana], gene not recorded (protein anthocyanidin glucoside 6''-O-acyltransferase); inhibited by copper sulfate, zinc dichloride, p-chloromercuribenzoate, calcium chloride, iron(II) sulfate. Note: The enzymatic activity of an anthocyanidin 3-O-glucoside and 3-O-sambubioside 6''-O-acyltransferase was detected in petals of Matthiola incana in genetic lines possessing the wildtype allele u+. The protein was extracted from petals of Matthiola incana (genetic line 06) and subjected to biochemical assays. It could be shown that the anthocyanidin 3-O-glucoside/3-O-sambubioside 6''-O-acyltransferase catalyzed the transfer of either 4-coumarate or trans-caffeate from the corresponding acyl-CoA donors to the 6''-position of the 3-O-glucose moiety of either pelargonidin-3-O-β-D-glucoside or cyanidin-3-O-β-D-glucoside, forming pelargonidin 3-O-β-D-p-coumaroylglucoside, pelargonidin 3-O-β-D-caffeoylglucoside and cyanidin 3-O-β-D-p-coumaroylglucoside and cyanidin 3-O-β-D-caffeoylglucoside, respectively. In addition and with comparable efficiency anthocyanidin 3-O-sambubioside, i.e. pelargonidin 3-O-β-D-sambubioside and cyanidin 3-O-β-D-sambubioside were accepted as substrates yielding pelargonidin 3-O-β-D-(p-coumaroyl)-sambubioside, pelargonidin 3-O-β-D-(caffeoyl)-sambubioside and cyanidin 3-O-β-D-(p-coumaroyl)-sambubioside and cyanidin 3-O-β-D-(caffeoyl)-sambubioside, respectively. In contrast, anthocyanidin 3,5-diglucoside or anthocyanidin 3-O-sambubioside 5-O-glucoside were not accepted as substrates. The molecular function of the anthocyanidin 3-O-glucoside and 3-O-sambubioside 6''-O-acyltransferase was supported by the observation that only genetic lines of Matthiola incana bearing the u+u+ wild type allele expressed acyltransferase activity and accumulated the corresponding acylated anthocyanidin 3-O-glucoside and - 3O-sambubioside in the flowers. The acyltransferase activity coincided with the accumulation pattern of the acylated anthocyanidine glucosides and reached its maximum between stage 4 (petals unrolled but not unfolded) and stage 5 (petals open).

Genes (4): UGT79B1, At1g03495, At1g03940, PfAT208
